MK-4 (cpd25799) in ModelSEED biochemistry

formula C31H40O2, charge 0, mass 444.0; SMILES CC(C)=CCC/C(C)=C/CC/C(C)=C/CC/C(C)=C/CC1=C(C)C(=O)c2ccccc2C1=O; InChIKey DKHGMERMDICWDU-GHDNBGIDSA-N

Synonyms: 2-Methyl-3-(3,7,11,15-tetramethyl-2,6,10,14-hexadecatetraenyl)-1,4-naphthoquinone; 2-Methyl-3-geranylgeranyl-1,4-naphthoquinone; 2-Methyl-3-trans-tetraprenyl-1,4-naphthoquinone; 2-methyl-3-[(2E,6E,10E)-3,7,11,15-tetramethylhexadeca-2,6,10,14-tetraen-1-yl]-1,4-naphthoquinone; MK4; Menaquinone K4; Vitamin MK 4; menaquinone 4

MetaCyc CPD-9726; ChEBI 78277

Consumed in:
- O2 + Reduced flavin + MK-4 <=> H2O + H+ + Flavin + omega-hydroxymenaquinone-4 (rxn44238)
- 3 O2 + 3 Reduced flavin + MK-4 <=> 4 H2O + 4 H+ + 3 Flavin + omega-carboxymenaquinone-4 (rxn44885)
- O2 + MK-4 + reduced [NADPH--hemoprotein reductase] <=> H2O + H+ + omega-hydroxymenaquinone-4 + oxidized [NADPH--hemoprotein reductase] (rxn51404)